7 reactions in ModelSEED biochemistry, ordered through shared intermediates.

1. rxn23822 | RXN-2946.c | ATP + L-Aspartate + Indoleacetate <=> PPi + AMP + H+ + IAA-Asp | EC 6.3.-.-; dG'0 -8.9 +/- 0.6 kcal/mol (eQuilibrator)
2. rxn23843 | RXN-3184.c | IAA-Asp => 2-oxindole-3-acetyl-asp
3. rxn23840 | RXN-3181.c | H2O + Indoleacetate => 2 H+ + 2-indolinone-3-acetate | dG'0 -5.2 +/- 0.6 kcal/mol (eQuilibrator)
4. rxn25364 | RXN-9088.c | H+ + 2-indolinone-3-acetate + Glucosylated-Glucose-Acceptors <=> 1-O-{2-oxoindol-3-ylacetyl)-beta-D-glucopyranoside + Non-Glucosylated-Glucose-Acceptors | EC 2.4.1.-
5. rxn41433 | unnamed reaction | (nothing) => IAA-Asp
6. rxn43794 | unnamed reaction | H2O + Indoleacetate + Acceptor <=> 2-indolinone-3-acetate + Donor-H2
7. rxn44400 | unnamed reaction | 2-indolinone-3-acetate + Glucosylated-Glucose-Acceptors <=> 1-O-{2-oxoindol-3-ylacetyl)-beta-D-glucopyranoside

These steps belong to the MetaCyc pathway indole-3-acetate inactivation IV.
Classes: Indole-3-acetate Inactivation; Inactivation; Activation/Inactivation/Interconversion